MeiD, O-methyltransferase (MITE MITE0000009; uniprot D6C4C6, genpept ADC45587.1)

Organism: Streptomyces nanchangensis
Cluster: Meilingmycin A, Meilingmycin B, Meilingmycin E, Meilingmycin D (MIBiG BGC0000093)
Cofactors: SAM

Reaction 1: methylation
  C12CC=C(CC(C=CC=C(C)C3(O)CC(O)C(C)=CC3C(=O)OC(CC3(OC(C)C(C)CC3)O1)C2)C)C => C12CC(CC3(O1)CCC(C)C(C)O3)OC(=O)C1C(CC(C(=C1)C)OC)(O)C(C)=CC=CC(C)CC(C)=CC2
  reaction SMARTS: [#6:1]12-[#6:35]-[#6:24](-[#6:25]-[#6:26]3(-[#8:34]-1)-[#6:33]-[#6:32]-[#6:30](-[#6:31])-[#6:28](-[#6:29])-[#8:27]-3)-[#8:23]-[#6:21](=[#8:22])-[#6:20]1-[#6:12](-[#6:14]-[#6:15](-[#6:17](=[#6:19]-1)-[#6:18])-[#8:16])(-[#8:13])-[#6:10](-[#6:11])=[#6:9]-[#6:8]=[#6:7]-[#6:6](-[#6:36])-[#6:5]-[#6:4](-[#6:37])=[#6:3]-[#6:2]-2>>[#6:1]12-[#6:35]-[#6:24](-[#6:25]-[#6:26]3(-[#8:34]-1)-[#6:33]-[#6:32]-[#6:30](-[#6:31])-[#6:28](-[#6:29])-[#8:27]-3)-[#8:23]-[#6:21](=[#8:22])-[#6:20]1-[#6:12](-[#6:14]-[#6:15](-[#6:17](=[#6:19]-1)-[#6:18])-[#8:16]-[#6])(-[#8:13])-[#6:10](-[#6:11])=[#6:9]-[#6:8]=[#6:7]-[#6:6](-[#6:36])-[#6:5]-[#6:4](-[#6:37])=[#6:3]-[#6:2]-2
  evidence: Knock-out studies; doi:10.1128/AEM.02262-09

References: doi:10.1128/AEM.02262-09